Reaction: H(+) + 2,3-Dibromo-1-propanol + bromide = 1,2,3-tribromopropane + H2O
Mass and charge balanced.
Compounds:
- H(+) (MNXM1; mnx:PROTON), H, charge 1, SMILES [H+]
- 2,3-Dibromo-1-propanol (MNXM34418; keggC:C19224), C3H6Br2O, charge 0, SMILES OCC(Br)CBr
- bromide (MNXM740736; chebi:15858), Br, charge -1, SMILES [Br-]
- 1,2,3-tribromopropane (MNXM32072; chebi:18859), C3H5Br3, charge 0, SMILES BrCC(Br)CBr
- H2O (WATER; mnx:WATER), H2O, charge 0, SMILES [H]O[H]

The same reaction in each source database:
- SABIO-RK: H2O + 1,2,3-Tribromopropane = Br- + 2,3-Dibromopropan-1-ol

Names: haloalkane dehalogenase
EC numbers: 3.8.1.5 (haloalkane dehalogenase)
Source identifiers: SABIO-RK 7244
MetaNetX MNXR133315
